EC 4.2.1.25: L-arabinonate dehydratase

Other names: L-arabinonate hydro-lyase
Class: Lyases (EC 4.-.-.-) > Carbon-oxygen lyases (EC 4.2.-.-) > Hydro-lyases (EC 4.2.1.-)
Reaction catalysed:
- L-arabinonate = 2-dehydro-3-deoxy-L-arabinonate + H2O
Rhea reactions: L-arabinonate = 2-dehydro-3-deoxy-L-arabinonate + H2O (RHEA:20968)
Cofactors recorded on its proteins: [4Fe-4S] cluster (1), [2Fe-2S] cluster (1), Mg(2+) (1)
Pathways recorded on its proteins:
- Carbohydrate metabolism (1)

Swiss-Prot proteins (2 in 2 organisms):
- Azospirillum brasilense: araC (Q1JUQ1)
- Rhizobium leguminosarum bv. trifolii (strain WSM2304): araD (B5ZZ34)
